Pathway figure: Oxygen Sensors and Modulators of Vascular Tone in Regions of Low PO2 in Erythrocytes
Paper: Erythrocytes: Oxygen Sensors and Modulators of Vascular Tone in Regions of Low PO2. Mary L. Ellsworth, et al. Physiology (Bethesda). ;24:107-116. PMC2725440, F3

Caption: The entrance of erythrocytes into tissue regions with a high oxygen demand [decreased oxygen tension (PO2)] results in diffusion of oxygen to the tissue and a decrease in the oxygen saturation (SO2) of the hemoglobin within erythrocytes in the microcirculation. This decrease in SO2 stimulates the release of ATP from the erythrocyte via activation of a signaling pathway (see text) with the amount released proportional to the decrease in SO2. The erythrocyte-derived ATP can then interact with endothelial purinergic receptors resulting in the production of mediators that initiate vasodilation. This vasodilation is conducted in a retrograde fashion resulting in increased blood flow (oxygen supply) to areas of increased oxygen demand.Abbreviations: Gi = heterotrimeric G protein; ATP = adenosine triphosphate; cAMP = 3’5’-adenosine monophosphate; PKA = protein kinase A; CFTR = cystic fibrosis transmembrane conductance regulator; ? = an as yet unidentified conduit for ATP release; PR = purinergic receptors; + = stimulation, endo = endothelium; SMC = smooth muscle cell.
